RHEA:36359: photosystem II

Enzyme classification: EC 1.10.3.9, photosystem II
Equation: 2 a plastoquinone + 4 hnu + 2 H2O = 2 a plastoquinol + O2
Participants:
- 2 x a plastoquinone: POLYMER:9562; formula C8H8O2(C5H8)n, charge (0)(0)n; polymer of CHEBI:17757
- 2 x H2O [water]: CHEBI:15377; formula H2O, charge 0; SMILES O
- 4 x hnu [photon]: CHEBI:30212
- 2 x a plastoquinol: POLYMER:9561; formula C8H10O2(C5H8)n, charge (0)(0)n; polymer of CHEBI:62192
- O2 [dioxygen]: CHEBI:15379; formula O2, charge 0; SMILES O=O
Status: approved, chemically balanced.
Gene Ontology function: GO:0010242 oxygen evolving activity
Cross-references: MetaCyc PSII-RXN; KEGG R09503
Comment: There are several plastoquinones with side chains of different length in position 5. They are designated as plastoquinone-n where n indicates the number of isoprenoid units. n varies from 6 to 9.
General form of 1 reaction(s):
- 2 plastoquinone-9 + 4 hnu + 2 H2O = 2 plastoquinol-9 + O2 (RHEA:30247)

Enzymes curated in Swiss-Prot (389 proteins, 217 organisms):
- Thermosynechococcus vestitus (strain NIES-2133 / IAM M-273 / BP-1): psbA1, Photosystem II protein D1 1 (P0A444; experimental; PMID:20558739, PMID:25006873); psbA2, Photosystem II protein D1 2 (P0A446; by sequence model); psbD1, Photosystem II D2 protein (Q8CM25; experimental; PMID:20558739, PMID:25006873); psbA3, Photosystem II protein D1 3 (Q8DIV4; by sequence model)
- Acaryochloris marina (strain MBIC 11017): psbA2, Photosystem II protein D1 2 (A5A8K9; by sequence model); psbD1, Photosystem II D2 protein 1 (B0C1V6; by sequence model); psbD2, Photosystem II D2 protein 2 (B0C3P0; by sequence model); psbA1, Photosystem II protein D1 1 (B0CB14; by sequence model)
- Acorus calamus (Sweet flag): psbD, Photosystem II D2 protein (Q3V539; by sequence model); psbA, Photosystem II protein D1 (Q3V554; by sequence model)
- Acorus calamus var. americanus (American sweet flag) (Acorus americanus): psbD, Photosystem II D2 protein (Q4FFP4; by sequence model)
- Adiantum capillus-veneris (Maidenhair fern): psbA, Photosystem II protein D1 (Q85C23; by sequence model); psbD, Photosystem II D2 protein (Q85FM2; by sequence model)
- Aethionema cordifolium (Lebanon stonecress): psbA, Photosystem II protein D1 (A4QJ96; by sequence model); psbD, Photosystem II D2 protein (A4QJB0; by sequence model)
- Aethionema grandiflorum (Persian stone-cress): psbA, Photosystem II protein D1 (A4QJI0; by sequence model); psbD, Photosystem II D2 protein (A4QJJ4; by sequence model)
- Agrostis stolonifera (Creeping bentgrass): psbA, Photosystem II protein D1 (A1E9Y8; by sequence model); psbD, Photosystem II D2 protein (A1E9Z3; by sequence model)
- Alexandrium tamarense (Red tide dinoflagellate) (Gonyaulax tamarensis): psbA, Photosystem II protein D1 (Q9TM69; by sequence model)
- Amaranthus hybridus (Slim amaranth): psbA, Photosystem II protein D1 (P02956; by sequence model)
- Amborella trichopoda: psbD, Photosystem II D2 protein (Q70Y08; by sequence model); psbA, Photosystem II protein D1 (Q70Y17; by sequence model)
- Amphidinium carterae (Dinoflagellate): psbA, Photosystem II protein D1 (Q9BBC1; by sequence model)
- Amphidinium operculatum (Dinoflagellate): psbA, Photosystem II protein D1 (Q7HP56; by sequence model)
- Aneura mirabilis (Parasitic liverwort) (Cryptothallus mirabilis): psbA, Photosystem II protein D1 (B0YPN1; by sequence model)
- Angiopteris evecta (Mule's foot fern) (Polypodium evectum): psbA, Photosystem II protein D1 (A2T309; by sequence model); psbD, Photosystem II D2 protein (A2T330; by sequence model)
- Anthoceros angustus (Hornwort) (Anthoceros formosae): psbD, Photosystem II D2 protein (Q85AC9; by sequence model); psbA, Photosystem II protein D1 (Q85BH5; by sequence model)
- Antirrhinum majus (Garden snapdragon): psbD, Photosystem II D2 protein (P69685; by sequence model)
- Antithamnion sp. (Red alga): psbA, Photosystem II protein D1 (P24625; by sequence model)
- Arabidopsis thaliana (Mouse-ear cress): psbD, Photosystem II D2 protein (P56761; by sequence model); psbA, Photosystem II protein D1 (P83755; by sequence model)
- Arabis hirsuta (Hairy rock-cress) (Turritis hirsuta): psbA, Photosystem II protein D1 (A4QJZ9; by sequence model); psbD, Photosystem II D2 protein (A4QK13; by sequence model)
- Atropa belladonna (Belladonna) (Deadly nightshade): psbA, Photosystem II protein D1 (Q7FNT3; by sequence model); psbD, Photosystem II D2 protein (Q8S8X8; by sequence model)
- Barbarea verna (Land cress) (Erysimum vernum): psbA, Photosystem II protein D1 (A4QK85; by sequence model); psbD, Photosystem II D2 protein (A4QKA0; by sequence model)
- Bigelowiella natans (Pedinomonas minutissima) (Chlorarachnion sp. (strain CCMP621)): psbA, Photosystem II protein D1 (Q06J41; by sequence model); psbD, Photosystem II D2 protein (Q06J67; by sequence model)
- Brachypodium distachyon (Purple false brome) (Trachynia distachya): psbD, Photosystem II D2 protein (B3TNB8; by sequence model)
- Brassica napus (Rape): psbA, Photosystem II protein D1 (P18290; by sequence model)
- Bumilleriopsis filiformis (Yellow-green alga): psbA, Photosystem II protein D1 (P48265; by sequence model)
- Buxus microphylla (Littleleaf boxwood) (Japanese boxwood): psbA, Photosystem II protein D1 (A6MM16; by sequence model); psbD, Photosystem II D2 protein (A6MM31; by sequence model)
- Calycanthus floridus var. glaucus (Eastern sweetshrub) (Calycanthus fertilis var. ferax): psbD, Photosystem II D2 protein (Q7YJX7; by sequence model); psbA, Photosystem II protein D1 (Q7YJY8; by sequence model)
- Capsella bursa-pastoris (Shepherd's purse) (Thlaspi bursa-pastoris): psbA, Photosystem II protein D1 (A4QKH2; by sequence model); psbD, Photosystem II D2 protein (A4QKI7; by sequence model)
- Carica papaya (Papaya): psbA, Photosystem II protein D1 (B1A915; by sequence model); psbD, Photosystem II D2 protein (B1A930; by sequence model)
- Ceratophyllum demersum (Rigid hornwort) (Coontail): psbA, Photosystem II protein D1 (A8SE40; by sequence model); psbD, Photosystem II D2 protein (A8SE98; by sequence model)
- Chaetosphaeridium globosum (Charophycean green alga) (Herposteiron globosum): psbA, Photosystem II protein D1 (Q8M9W3; by sequence model); psbD, Photosystem II D2 protein (Q8M9W4; by sequence model)
- Chara vulgaris (Common stonewort): psbD, Photosystem II D2 protein (Q1ACJ7; by sequence model); psbA, Photosystem II protein D1 (Q1ACM1; by sequence model)
- Chlamydomonas moewusii (Chlamydomonas eugametos): psbA, Photosystem II protein D1 (P09752; by sequence model)
- Chlamydomonas reinhardtii (Chlamydomonas smithii): psbD, Photosystem II D2 protein (P06007; by sequence model); psbA, Photosystem II protein D1 (P07753; by sequence model)
- Chloranthus spicatus (Chulantree) (Nigrina spicata): psbA, Photosystem II protein D1 (A6MMA2; by sequence model); psbD, Photosystem II D2 protein (A6MMB7; by sequence model)
- Chlorella ellipsoidea: psbA, Photosystem II protein D1 (P35860; by sequence model)
- Chlorella vulgaris (Green alga): psbA, Photosystem II protein D1 (P56318; by sequence model); psbD, Photosystem II D2 protein (P56319; by sequence model)
- Chlorokybus atmophyticus (Soil alga): psbA, Photosystem II protein D1 (Q19VC4; by sequence model); psbD, Photosystem II D2 protein (Q19VC7; by sequence model)
- Cicer arietinum (Chickpea) (Garbanzo): psbD, Photosystem II D2 protein (B5LMM1; by sequence model)
- Citrus sinensis (Sweet orange) (Citrus aurantium var. sinensis): psbD, Photosystem II D2 protein (Q09MI3; by sequence model); psbA, Photosystem II protein D1 (Q09MJ8; by sequence model)
- Coffea arabica (Arabian coffee): psbA, Photosystem II protein D1 (A0A315; by sequence model); psbD, Photosystem II D2 protein (A0A330; by sequence model)
- Conocephalum conicum (Snakeskin liverwort) (Marchantia conica): psbA, Photosystem II protein D1 (Q9T351; by sequence model)
- Conocephalum japonicum (Liverwort) (Conocephalum supradecompositum): psbA, Photosystem II protein D1 (Q9TNF8; by sequence model)
- Crocosphaera subtropica (strain ATCC 51142 / BH68) (Cyanothece sp. (strain ATCC 51142)): psbD1, Photosystem II D2 protein (B1WQ89; by sequence model); psbA1, Photosystem II protein D1 (P51759; by sequence model)
- Crucihimalaya wallichii (Rock-cress) (Arabidopsis campestris): psbA, Photosystem II protein D1 (A4QKR1; by sequence model); psbD, Photosystem II D2 protein (A4QKS6; by sequence model)
- Cryptomeria japonica (Japanese cedar) (Cupressus japonica): psbA, Photosystem II protein D1 (B1VKF9; by sequence model); psbD, Photosystem II D2 protein (B1VKH0; by sequence model)
- Cucumis sativus (Cucumber): psbA, Photosystem II protein D1 (Q2QDA8; by sequence model); psbD, Photosystem II D2 protein (Q4VZN8; by sequence model)
- Cuscuta exaltata (Tall dodder): psbA, Photosystem II protein D1 (A8W3A5; by sequence model); psbD, Photosystem II D2 protein (A8W3B9; by sequence model)
- Cuscuta gronovii (Common dodder) (Epithymum gronovii): psbA, Photosystem II protein D1 (A7M8Y6; by sequence model); psbD, Photosystem II D2 protein (A7M8Z6; by sequence model)
- Cuscuta obtusiflora (Peruvian dodder): psbA, Photosystem II protein D1 (A8W3H2; by sequence model); psbD, Photosystem II D2 protein (A8W3I2; by sequence model)
- Cuscuta reflexa (Southern Asian dodder): psbD, Photosystem II D2 protein (A7M961; by sequence model); psbA, Photosystem II protein D1 (P32036; by sequence model)
- Cuscuta sandwichiana (Hawaiian dodder) (Grammica sandwichiana): psbD, Photosystem II D2 protein (Q49CA8; by sequence model)
- Cyanidioschyzon merolae (strain NIES-3377 / 10D) (Unicellular red alga): psbD, Photosystem II D2 protein (Q85G27; by sequence model); psbA, Photosystem II protein D1 (Q85G59; by sequence model)
- Cyanidium caldarium (Red alga): psbA, Photosystem II protein D1 (O19895; by sequence model); psbD, Photosystem II D2 protein (Q9TM47; by sequence model)
- Cyanophora paradoxa: psbA, Photosystem II protein D1 (P12719; by sequence model); psbD, Photosystem II D2 protein (P48079; by sequence model)
- Cycas taitungensis (Prince sago) (Cycas taiwaniana): psbA, Photosystem II protein D1 (A6H5E4; by sequence model); psbD, Photosystem II D2 protein (A6H5G6; by sequence model)
- Daucus carota (Wild carrot): psbD, Photosystem II D2 protein (Q0G9W7; by sequence model); psbA, Photosystem II protein D1 (Q0G9Y2; by sequence model)
- Dioscorea elephantipes (Elephant's foot yam) (Testudinaria elephantipes): psbA, Photosystem II protein D1 (A6MMI8; by sequence model); psbD, Photosystem II D2 protein (A6MMK2; by sequence model)
- Draba nemorosa (Woodland whitlowgrass): psbA, Photosystem II protein D1 (A4QL00; by sequence model); psbD, Photosystem II D2 protein (A4QL14; by sequence model)
- Drimys granadensis: psbD, Photosystem II D2 protein (Q06H02; by sequence model); psbA, Photosystem II protein D1 (Q06H17; by sequence model)
- Dumortiera hirsuta (Liverwort) (Marchantia hirsuta): psbA, Photosystem II protein D1 (Q9TNF7; by sequence model)
- Ectocarpus siliculosus (Brown alga) (Conferva siliculosa): psbA, Photosystem II protein D1 (P24726; by sequence model)
- Emiliania huxleyi (Coccolithophore) (Pontosphaera huxleyi): psbD, Photosystem II D2 protein (Q4G395; by sequence model); psbA, Photosystem II protein D1 (Q4G3F2; by sequence model)
- Eucalyptus globulus subsp. globulus (Tasmanian blue gum): psbD, Photosystem II D2 protein (Q49L03; by sequence model); psbA, Photosystem II protein D1 (Q49L18; by sequence model)
- Euglena gracilis: psbA, Photosystem II protein D1 (P06631; by sequence model); psbD, Photosystem II D2 protein (P31557; by sequence model)
- Fagopyrum esculentum subsp. ancestrale (Wild buckwheat): psbD, Photosystem II D2 protein (B2XWK0; by sequence model)
- Galdieria sulphuraria (Red alga): psbA, Photosystem II protein D1 (P24725; by sequence model); psbD, Photosystem II D2 protein (P28253; by sequence model)
- Gloeobacter violaceus (strain ATCC 29082 / PCC 7421): psbA1, Photosystem II protein D1 1 (Q7M7A9; by sequence model); psbA4, Photosystem II protein D1 3 (Q7NH81; by sequence model); psbA2, Photosystem II protein D1 2 (Q7NJX5; by sequence model)
- Glycine max (Soybean) (Glycine hispida): psbA, Photosystem II protein D1 (P02957; by sequence model); psbD, Photosystem II D2 protein (Q2PMT8; by sequence model)
- Gnetum parvifolium (Small-leaved jointfir) (Gnetum scandens var. parvifolium): psbA, Photosystem II protein D1 (A6BM28; by sequence model)
- Gossypium barbadense (Sea Island cotton) (Hibiscus barbadensis): psbA, Photosystem II protein D1 (A0ZZ15; by sequence model); psbD, Photosystem II D2 protein (A0ZZ30; by sequence model)
- Gossypium hirsutum (Upland cotton) (Gossypium mexicanum): psbA, Photosystem II protein D1 (P69564; by sequence model); psbD, Photosystem II D2 protein (Q2L902; by sequence model)
- Gracilaria tenuistipitata var. liui (Red alga): psbD, Photosystem II D2 protein (Q6B918; by sequence model); psbA, Photosystem II protein D1 (Q6B929; by sequence model)
- Guillardia theta (Cryptophyte) (Cryptomonas phi): psbD, Photosystem II D2 protein (O78427; by sequence model); psbA, Photosystem II protein D1 (O78446; by sequence model)
- Guizotia abyssinica (Niger) (Ramtilla): psbD, Photosystem II D2 protein (B2LMI8; by sequence model)
- Helianthus annuus (Common sunflower): psbD, Photosystem II D2 protein (Q1KXW4; by sequence model); psbA, Photosystem II protein D1 (Q1KXX9; by sequence model)
- Heterocapsa niei (Dinoflagellate) (Cachonina niei): psbA, Photosystem II protein D1 (Q9MSC0; by sequence model)
- Heterocapsa pygmaea (Dinoflagellate): psbA, Photosystem II protein D1 (Q9MSC1; by sequence model)
- Heterocapsa rotundata (Dinoflagellate) (Amphidinium rotundatum): psbA, Photosystem II protein D1 (Q9MSC2; by sequence model)
- Heterosigma akashiwo (Chromophytic alga) (Heterosigma carterae): psbA, Photosystem II protein D1 (Q32389; by sequence model)
- Heterosigma akashiwo (strain CCMP452 / OLISTH): psbD1, Photosystem II D2 protein (B2XTH7; by sequence model)
- Heterosigma akashiwo (strain NIES-293 / 8280G21-1): psbD1, Photosystem II D2 protein (B2XT21; by sequence model)
- Hordeum vulgare (Barley): psbA, Photosystem II protein D1 (P05337; by sequence model); psbD, Photosystem II D2 protein (P11849; by sequence model)
- Huperzia lucidula (Shining clubmoss) (Lycopodium lucidulum): psbA, Photosystem II protein D1 (Q5SCW8; by sequence model)
- Illicium oligandrum (Star anise): psbA, Photosystem II protein D1 (A6MMS4; by sequence model); psbD, Photosystem II D2 protein (A6MMT9; by sequence model)
- Ipomoea purpurea (Common morning glory) (Pharbitis purpurea): psbA, Photosystem II protein D1 (A7Y395; by sequence model); psbD, Photosystem II D2 protein (A7Y3C4; by sequence model)
- Jasminum nudiflorum (Winter jasmine): psbD, Photosystem II D2 protein (Q06RD6; by sequence model); psbA, Photosystem II protein D1 (Q06RF1; by sequence model)
- Karenia mikimotoi (Red tide dinoflagellate) (Gymnodinium mikimotoi): psbA, Photosystem II protein D1 (Q9TJ82; by sequence model)
- Kryptoperidinium triquetrum (Dinoflagellate) (Heterocapsa triquetra): psbA, Photosystem II protein D1 (Q9XQV1; by sequence model)
- Lactuca sativa (Garden lettuce): psbA, Photosystem II protein D1 (P69557; by sequence model); psbD, Photosystem II D2 protein (Q56P05; by sequence model)
- Landoltia punctata (Dotted duckmeat) (Spirodela oligorrhiza): psbA, Photosystem II protein D1 (P27201; by sequence model)
- Lemna minor (Common duckweed): psbA, Photosystem II protein D1 (A9L976; by sequence model); psbD, Photosystem II D2 protein (A9L991; by sequence model)
- Lepidium virginicum (Virginia pepperweed): psbA, Photosystem II protein D1 (A4QL86; by sequence model); psbD, Photosystem II D2 protein (A4QLA1; by sequence model)
- Liriodendron tulipifera (Tuliptree) (Tulip poplar): psbD, Photosystem II D2 protein (Q0G9M4; by sequence model); psbA, Photosystem II protein D1 (Q0G9N9; by sequence model)
- Lobularia maritima (Sweet alyssum) (Alyssum maritimum): psbA, Photosystem II protein D1 (A4QLH5; by sequence model); psbD, Photosystem II D2 protein (A4QLI9; by sequence model)
- Lolium perenne (Perennial ryegrass): psbA, Photosystem II protein D1 (A8Y9F0; by sequence model); psbD, Photosystem II D2 protein (A8Y9F5; by sequence model)
- Lotus japonicus (Lotus corniculatus var. japonicus): psbD, Photosystem II D2 protein (Q9BBT0; by sequence model); psbA, Photosystem II protein D1 (Q9BBU3; by sequence model)
- Magnolia fraseri var. pyramidata (Pyramid magnolia) (Magnolia pyramidata): psbA, Photosystem II protein D1 (O98736; by sequence model)
- Manihot esculenta (Cassava) (Jatropha manihot): psbA, Photosystem II protein D1 (B1NWD0; by sequence model); psbD, Photosystem II D2 protein (B1NWE5; by sequence model)
- Marchantia polymorpha (Common liverwort) (Marchantia aquatica): psbA, Photosystem II protein D1 (P06402; by sequence model); psbD, Photosystem II D2 protein (P06404; by sequence model)
- Mastigocladus laminosus (Fischerella sp.): psbA, Photosystem II protein D1 (Q9S3W5; by sequence model)
- Medicago sativa (Alfalfa): psbA, Photosystem II protein D1 (P04998; by sequence model)
- Mesostigma viride (Green alga): psbA, Photosystem II protein D1 (Q9MUW0; by sequence model); psbD, Photosystem II D2 protein (Q9MUW2; by sequence model)
- Microchaete diplosiphon (Fremyella diplosiphon): psbA, Photosystem II protein D1 (P07063; by sequence model)
- Microcystis aeruginosa: psbA, Photosystem II protein D1 (P51764; by sequence model)
- Microcystis aeruginosa (strain NIES-843 / IAM M-2473): psbA1, Photosystem II protein D1 (B0JIS8; by sequence model)
- Morus indica (Mulberry): psbD, Photosystem II D2 protein (Q09X22; by sequence model); psbA, Photosystem II protein D1 (Q09X37; by sequence model)
- Nandina domestica (Heavenly bamboo): psbD, Photosystem II D2 protein (Q09FW6; by sequence model); psbA, Photosystem II protein D1 (Q09FY1; by sequence model)
- Nasturtium officinale (Watercress) (Rorippa nasturtium-aquaticum): psbA, Photosystem II protein D1 (A4QLR3; by sequence model); psbD, Photosystem II D2 protein (A4QLS8; by sequence model)
- Nephroselmis olivacea (Green alga): psbD, Photosystem II D2 protein (Q9TL00; by sequence model); psbA, Photosystem II protein D1 (Q9TL35; by sequence model)
- Nicotiana debneyi (Debney's tobacco): psbA, Photosystem II protein D1 (P69561; by sequence model)
- Nicotiana plumbaginifolia (Leadwort-leaved tobacco) (Tex-Mex tobacco): psbA, Photosystem II protein D1 (P69562; by sequence model)
- Nicotiana sylvestris (Wood tobacco) (South American tobacco): psbA, Photosystem II protein D1 (Q3C1G3; by sequence model); psbD, Photosystem II D2 protein (Q3C1I4; by sequence model)
- Nicotiana tabacum (Common tobacco): psbA, Photosystem II protein D1 (P69556; by sequence model); psbD, Photosystem II D2 protein (P69686; by sequence model)
- Nicotiana tomentosiformis (Tobacco): psbD, Photosystem II D2 protein (Q33C42; by sequence model); psbA, Photosystem II protein D1 (Q33C59; by sequence model)
- Nostoc punctiforme (strain ATCC 29133 / PCC 73102): psbD1, Photosystem II D2 protein (B2IVV1; by sequence model)
- Nostoc sp. (strain PCC 7120 / SAG 25.82 / UTEX 2576): psbA2, Photosystem II protein D1 2 (P31694; by sequence model); psbA1, Photosystem II protein D1 1 (P46242; by sequence model); psbD1, Photosystem II D2 protein (Q8XFA5; by sequence model); psbA5, Photosystem II protein D1 3 (Q8YQS7; by sequence model)
- Nuphar advena (Common spatterdock) (Nuphar lutea subsp. advena): psbD, Photosystem II D2 protein (Q4FFP2; by sequence model)
- Nymphaea alba (White water-lily) (Castalia alba): psbD, Photosystem II D2 protein (Q6EW53; by sequence model); psbA, Photosystem II protein D1 (Q6EW68; by sequence model)
- Oenothera argillicola (Appalachian evening primrose): psbA, Photosystem II protein D1 (B0Z4K6; by sequence model); psbD, Photosystem II D2 protein (B0Z4M2; by sequence model)
- Oenothera biennis (German evening primrose) (Onagra biennis): psbA, Photosystem II protein D1 (B0Z4U0; by sequence model); psbD, Photosystem II D2 protein (B0Z4V6; by sequence model)
- Oenothera elata subsp. hookeri (Hooker's evening primrose) (Oenothera hookeri): psbA, Photosystem II protein D1 (P83756; by sequence model); psbD, Photosystem II D2 protein (Q9MTN1; by sequence model)
- Oenothera glazioviana (Large-flowered evening primrose) (Oenothera erythrosepala): psbA, Photosystem II protein D1 (B0Z524; by sequence model); psbD, Photosystem II D2 protein (B0Z540; by sequence model)
- Oenothera parviflora (Small-flowered evening primrose) (Oenothera cruciata): psbA, Photosystem II protein D1 (B0Z5A8; by sequence model); psbD, Photosystem II D2 protein (B0Z5C4; by sequence model)
- Olimarabidopsis pumila (Dwarf rocket) (Arabidopsis griffithiana): psbA, Photosystem II protein D1 (A4QJR4; by sequence model); psbD, Photosystem II D2 protein (A4QJS8; by sequence model)
- Oltmannsiellopsis viridis (Marine flagellate) (Oltmannsiella viridis): psbA, Photosystem II protein D1 (Q20ET2; by sequence model); psbD, Photosystem II D2 protein (Q20EU7; by sequence model)
- Oryza nivara (Indian wild rice) (Oryza sativa f. spontanea): psbD, Photosystem II D2 protein (Q6ENJ1; by sequence model); psbA, Photosystem II protein D1 (Q6ENJ7; by sequence model)
- Oryza sativa (Rice): psbA, Photosystem II protein D1 (P0C432; by sequence model); psbD, Photosystem II D2 protein (P0C435; by sequence model)
- Oryza sativa subsp. indica (Rice): psbA, Photosystem II protein D1 (P0C433; by sequence model); psbD, Photosystem II D2 protein (P0C436; by sequence model)
- Oryza sativa subsp. japonica (Rice): psbA, Photosystem II protein D1 (P0C434; by sequence model); psbD, Photosystem II D2 protein (P0C437; by sequence model)
- Ostreococcus tauri (Marine green alga): psbA1, Photosystem II protein D1 (Q0P3J1; by sequence model); psbD, Photosystem II D2 protein (Q0P3Q0; by sequence model)
- Oxybasis rubra (Red goosefoot) (Chenopodium rubrum): psbA, Photosystem II protein D1 (P69565; by sequence model)
- Palmaria palmata (Dulse) (Rhodymenia palmata): psbA, Photosystem II protein D1 (O98733; by sequence model)
- Panax ginseng (Korean ginseng): psbD, Photosystem II D2 protein (Q68S11; by sequence model); psbA, Photosystem II protein D1 (Q68S26; by sequence model)
- Parasynechococcus marenigrum (strain WH8102): psbD1, Photosystem II D2 protein (Q7TTI2; by sequence model); psbA1, Photosystem II protein D1 1 (Q7TTJ7; by sequence model); psbA3, Photosystem II protein D1 3 (Q7U4Z3; by sequence model); psbA2, Photosystem II protein D1 2 (Q7U669; by sequence model)
- Paulinella chromatophora (Freshwater filose amoeba): psbD1, Photosystem II D2 protein (B1X3H4; by sequence model)
- Pelargonium hortorum (Common geranium) (Pelargonium inquinans x Pelargonium zonale): psbD, Photosystem II D2 protein (Q06FW1; by sequence model); psbA, Photosystem II protein D1 (Q06FY1; by sequence model)
- Petunia hybrida (Petunia): psbA, Photosystem II protein D1 (P04999; by sequence model)
- Phaeodactylum tricornutum (strain CCAP 1055/1): psbD, Photosystem II D2 protein (A0T097; by sequence model); psbA, Photosystem II protein D1 (A0T0G9; by sequence model)
- Phalaenopsis aphrodite subsp. formosana (Moth orchid): psbD, Photosystem II D2 protein (Q3BAP5; by sequence model); psbA, Photosystem II protein D1 (Q3BAR4; by sequence model)
- Phaseolus vulgaris (Kidney bean) (French bean): psbD, Photosystem II D2 protein (A4GGA2; by sequence model); psbA, Photosystem II protein D1 (Q01366; by sequence model)
- Physcomitrium patens (Spreading-leaved earth moss) (Physcomitrella patens): psbD, Photosystem II D2 protein (Q6YXN8; by sequence model)
- Picea abies (Norway spruce) (Picea excelsa): psbA, Photosystem II protein D1 (P50155; by sequence model)
- Picosynechococcus sp. (strain ATCC 27264 / PCC 7002 / PR-6) (Agmenellum quadruplicatum): psbA3, Photosystem II protein D1 3 (B1XIP3; by sequence model); psbA1, Photosystem II protein D1 1 (B1XM24; by sequence model); psbA2, Photosystem II protein D1 2 (B1XMC3; by sequence model); psbD1, Photosystem II D2 protein (P20898; by sequence model)
- Pinus contorta (Shore pine) (Lodgepole pine): psbA-A, Photosystem II protein D1 (P69550; by sequence model)
- Pinus koraiensis (Korean pine): psbA, Photosystem II protein D1 (Q85WS3; by sequence model); psbD, Photosystem II D2 protein (Q85WW5; by sequence model)
- Pinus thunbergii (Japanese black pine) (Pinus thunbergiana): psbD, Photosystem II D2 protein (P41644; by sequence model); psbA, Photosystem II protein D1 (P69551; by sequence model)
- Piper cenocladum (Ant piper): psbD, Photosystem II D2 protein (Q06GR5; by sequence model); psbA, Photosystem II protein D1 (Q06GT0; by sequence model)
- Pisum sativum (Garden pea) (Lathyrus oleraceus): psbD, Photosystem II D2 protein (P06006; by sequence model); psbA, Photosystem II protein D1 (P06585; by sequence model)
- Platanus occidentalis (Sycamore) (American plane tree): psbD, Photosystem II D2 protein (Q09G51; by sequence model); psbA, Photosystem II protein D1 (Q09G66; by sequence model)
- Pleurastrum terricola (Filamentous green alga) (Leptosira terrestris): psbD, Photosystem II D2 protein (A6YG76; by sequence model); psbA, Photosystem II protein D1 (A6YGB8; by sequence model)
- Populus alba (White poplar): psbD, Photosystem II D2 protein (Q14FG2; by sequence model); psbA, Photosystem II protein D1 (Q14FH6; by sequence model)
- Populus deltoides (Eastern poplar) (Eastern cottonwood): psbA, Photosystem II protein D1 (P36491; by sequence model); psbD, Photosystem II D2 protein (Q9XQA8; by sequence model)
- Populus trichocarpa (Western balsam poplar) (Populus balsamifera subsp. trichocarpa): psbA, Photosystem II protein D1 (A4GYN9; by sequence model); psbD, Photosystem II D2 protein (A4GYQ4; by sequence model)
- Porphyra purpurea (Red seaweed) (Ulva purpurea): psbA, Photosystem II protein D1 (P51212; by sequence model); psbD, Photosystem II D2 protein (P51357; by sequence model)
- Prochlorococcus marinus (strain AS9601): psbA1, Photosystem II protein D1 (A2BP21; by sequence model)
- Prochlorococcus marinus (strain MIT 9215): psbA, Photosystem II protein D1 (A8G5N5; by sequence model)
- Prochlorococcus marinus (strain MIT 9301): psbA, Photosystem II protein D1 (A3PAU3; by sequence model)
- Prochlorococcus marinus (strain MIT 9303): psbA1, Photosystem II protein D1 (A2C6Q1; by sequence model)
- Prochlorococcus marinus (strain MIT 9312): psbA1, Photosystem II protein D1 (Q31A92; by sequence model)
- Prochlorococcus marinus (strain MIT 9313): psbA1, Photosystem II protein D1 (Q7TTH6; by sequence model); psbD, Photosystem II D2 protein (Q7V6I0; by sequence model)
- Prochlorococcus marinus (strain MIT 9515): psbA1, Photosystem II protein D1 (A2BUK1; by sequence model)
- Prochlorococcus marinus (strain NATL1A): psbA1, Photosystem II protein D1 (A2C057; by sequence model)
- Prochlorococcus marinus (strain NATL2A): psbA1, Photosystem II protein D1 (Q46JV2; by sequence model)
- Prochlorococcus marinus (strain SARG / CCMP1375 / SS120): psbA, Photosystem II protein D1 (P46895; by sequence model)
- Prochlorococcus marinus subsp. pastoris (strain CCMP1986 / NIES-2087 / MED4): psbA, Photosystem II protein D1 (Q7V365; by sequence model)
- Prochlorothrix hollandica: psbA1, Photosystem II protein D1 (P15191; by sequence model); psbD, Photosystem II D2 protein (P51766; by sequence model)
- Prorocentrum micans (Red tide dinoflagellate): psbA, Photosystem II protein D1 (Q9TM72; by sequence model)
- Psilotum nudum (Whisk fern) (Lycopodium nudum): psbD, Photosystem II D2 protein (Q8WI19; by sequence model); psbA, Photosystem II protein D1 (Q8WI36; by sequence model)
- Pyropia yezoensis (Susabi-nori) (Porphyra yezoensis): psbD, Photosystem II D2 protein (Q1XDD0; by sequence model); psbA, Photosystem II protein D1 (Q1XDS5; by sequence model)
- Ranunculus macranthus (Large buttercup): psbD, Photosystem II D2 protein (Q4FFP1; by sequence model)
- Rhodomonas salina (Pyrenomonas salina): psbA, Photosystem II protein D1 (A6MVT2; by sequence model)
- Saccharum hybrid (Sugarcane): psbD, Photosystem II D2 protein (Q6L3B1; by sequence model); psbA, Photosystem II protein D1 (Q6L3B5; by sequence model)
- Saccharum officinarum (Sugarcane): psbA, Photosystem II protein D1 (P0C157; by sequence model); psbD, Photosystem II D2 protein (Q6ENY1; by sequence model)
- Secale cereale (Rye): psbA, Photosystem II protein D1 (P10510; by sequence model); psbD, Photosystem II D2 protein (P10803; by sequence model)
- Selaginella uncinata (Blue spike-moss) (Lycopodium uncinatum): psbA, Photosystem II protein D1 (Q2WGI0; by sequence model)
- Sinapis alba (White mustard) (Brassica hirta): psbA, Photosystem II protein D1 (P11848; by sequence model)
- Solanum bulbocastanum (Ornamental nightshade): psbD, Photosystem II D2 protein (Q2MIJ2; by sequence model); psbA, Photosystem II protein D1 (Q2MIK7; by sequence model)
- Solanum lycopersicum (Tomato) (Lycopersicon esculentum): psbD, Photosystem II D2 protein (Q2MIA5; by sequence model); psbA, Photosystem II protein D1 (Q2MIC0; by sequence model)
- Solanum nigrum (Black nightshade): psbA, Photosystem II protein D1 (P69563; by sequence model)
- Solanum tuberosum (Potato): psbD, Photosystem II D2 protein (Q2VEI1; by sequence model); psbA, Photosystem II protein D1 (Q2VEJ6; by sequence model)
- Sorghum bicolor (Sorghum) (Sorghum vulgare): psbA, Photosystem II protein D1 (A1E9Q4; by sequence model); psbD, Photosystem II D2 protein (A1E9Q9; by sequence model)
- Spinacia oleracea (Spinach): psbD, Photosystem II D2 protein (P06005; by sequence model); psbA, Photosystem II protein D1 (P69560; by sequence model)
- Staurastrum punctulatum (Green alga) (Cosmoastrum punctulatum): psbD, Photosystem II D2 protein (Q32RT0; by sequence model); psbA, Photosystem II protein D1 (Q32RX1; by sequence model)
- Stigeoclonium helveticum (Green alga): psbA, Photosystem II protein D1 (Q06SD2; by sequence model); psbD, Photosystem II D2 protein (Q06SH5; by sequence model)
- Synechococcus elongatus: psbA1, Photosystem II protein D1 1 (P0A445; by sequence model); psbA2, Photosystem II protein D1 2 (P0A447; by sequence model)
- Synechococcus elongatus (strain ATCC 33912 / PCC 7942 / FACHB-805) (Anacystis nidulans R2): psbA1, Photosystem II protein D1 1 (P04996; by sequence model); psbA2, Photosystem II protein D1 2 (P04997; by sequence model); psbD1, Photosystem II D2 protein (P11005; by sequence model)
- Synechococcus phage S-PM2: psbD, Photosystem II D2 protein (Q7Y4H2; by similarity)
- Synechococcus phage S-RSM2: psbD, Photosystem II D2 protein (Q6H956; by similarity)
- Synechococcus phage S-WHM1: psbD, Photosystem II D2 protein (Q6H952; by similarity)
- Synechococcus phage syn9: psbD, Photosystem II D2 protein (Q0QZ08; by similarity)
- Synechococcus sp. (strain ATCC 27144 / PCC 6301 / SAUG 1402/1) (Anacystis nidulans): psbD2, Photosystem II D2 protein 2 (Q5MZ82; by sequence model); psbA3, Photosystem II protein D1 3 (Q5N337; by sequence model); psbD1, Photosystem II D2 protein 1 (Q5N3Q7; by sequence model); psbA2, Photosystem II protein D1 2 (Q5N4D2; by sequence model); psbA1, Photosystem II protein D1 1 (Q5N5R2; by sequence model)
- Synechococcus sp. (strain CC9311): psbD1, Photosystem II D2 protein (Q0I6Z7; by sequence model); psbA1, Photosystem II protein D1 1 (Q0I7J2; by sequence model); psbA3, Photosystem II protein D1 3 (Q0I910; by sequence model); psbA2, Photosystem II protein D1 2 (Q0I912; by sequence model)
- Synechococcus sp. (strain CC9605): psbD1, Photosystem II D2 protein (Q3AH25; by sequence model); psbA3, Photosystem II protein D1 2 (Q3AKT2; by sequence model); psbA1, Photosystem II protein D1 1 (Q3AM89; by sequence model)
- Synechococcus sp. (strain CC9902): psbA2, Photosystem II protein D1 2 (Q3AV15; by sequence model); psbA1, Photosystem II protein D1 1 (Q3AYB8; by sequence model); psbD1, Photosystem II D2 protein (Q3B038; by sequence model)
- Synechococcus sp. (strain JA-2-3B'a(2-13)) (Cyanobacteria bacterium Yellowstone B-Prime): psbD1, Photosystem II D2 protein (Q2JKT8; by sequence model); psbA2, Photosystem II protein D1 2 (Q2JP67; by sequence model); psbA1, Photosystem II protein D1 1 (Q2JPR2; by sequence model)
- Synechococcus sp. (strain JA-3-3Ab) (Cyanobacteria bacterium Yellowstone A-Prime): psbD1, Photosystem II D2 protein (Q2JRJ5; by sequence model); psbA1, Photosystem II protein D1 1 (Q2JTJ2; by sequence model); psbA3, Photosystem II protein D1 3 (Q2JTM8; by sequence model); psbA2, Photosystem II protein D1 2 (Q2JTT0; by sequence model)
- Synechococcus sp. (strain RCC307): psbD1, Photosystem II D2 protein (A5GQK3; by sequence model); psbA1, Photosystem II protein D1 1 (A5GTY4; by sequence model); psbA2, Photosystem II protein D1 2 (A5GTY5; by sequence model)
- Synechococcus sp. (strain WH7803): psbA1, Photosystem II protein D1 1 (A5GIM7; by sequence model); psbA2, Photosystem II protein D1 2 (A5GJU5; by sequence model); psbD1, Photosystem II D2 protein (A5GMA8; by sequence model)
- Synechocystis sp. (strain ATCC 27184 / PCC 6803 / Kazusa): psbA1, Photosystem II protein D1 1 (P07826; by sequence model); psbD, Photosystem II D2 protein (P09192; by sequence model); psbA2, Photosystem II protein D1 2 (P16033; by sequence model)
- Synechocystis sp. (strain PCC 6714) (Aphanocapsa sp. (strain PCC 6714)): psbA, Photosystem II protein D1 (P14660; by sequence model)
- Tetradesmus obliquus (Green alga) (Acutodesmus obliquus): psbA, Photosystem II protein D1 (Q1KVU8; by sequence model); psbD, Photosystem II D2 protein (Q1KVW6; by sequence model)
- Thalassiosira pseudonana (Marine diatom) (Cyclotella nana): psbD, Photosystem II D2 protein (A0T0T0; by sequence model); psbA, Photosystem II protein D1 (A0T0W2; by sequence model)
- Thermostichus vulcanus (Synechococcus vulcanus): psbD, Photosystem II D2 protein (D0VWR8; by sequence model); psbA, Photosystem II protein D1 (P51765; by sequence model)
- Trichodesmium erythraeum (strain IMS101): psbA3, Photosystem II protein D1 2 (Q10VK7; by sequence model); psbD, Photosystem II D2 protein (Q116J3; by sequence model); psbA1, Photosystem II protein D1 1 (Q11A00; by sequence model)
- Trichormus azollae (Anabaena azollae): psbA, Photosystem II protein D1 (P29270; by sequence model)
- Trichormus variabilis (strain ATCC 29413 / PCC 7937) (Anabaena variabilis): psbA6, Photosystem II protein D1 4 (Q3M5L6; by sequence model); psbD1, Photosystem II D2 protein (Q3MA59; by sequence model); psbA2, Photosystem II protein D1 2 (Q3MAB1; by sequence model); psbA3, Photosystem II protein D1 3 (Q3MB78; by sequence model); psbA1, Photosystem II protein D1 1 (Q3MCT0; by sequence model)
- Trieres chinensis (Marine centric diatom) (Odontella sinensis): psbA, Photosystem II protein D1 (P49460; by sequence model); psbD, Photosystem II D2 protein (P49478; by sequence model)
- Triticum aestivum (Wheat): psbA, Photosystem II protein D1 (P12463; by sequence model); psbD, Photosystem II D2 protein (Q36814; by sequence model)
- Tupiella akineta (Green alga) (Pseudendoclonium akinetum): psbD, Photosystem II D2 protein (Q3ZJ46; by sequence model); psbA, Photosystem II protein D1 (Q3ZJ60; by sequence model)
- Vicia faba (Broad bean) (Faba vulgaris): psbA, Photosystem II protein D1 (P13910; by sequence model)
- Vigna unguiculata (Cowpea): psbA, Photosystem II protein D1 (Q33282; by sequence model)
- Vitis vinifera (Grape): psbD, Photosystem II D2 protein (Q0ZJ25; by sequence model); psbA, Photosystem II protein D1 (Q0ZJ40; by sequence model)
- Welwitschia mirabilis (Tree tumbo) (Welwitschia bainesii): psbD, Photosystem II D2 protein (B2Y1U5; by sequence model)
- Zea mays (Maize): psbA, Photosystem II protein D1 (P48183; by sequence model); psbD, Photosystem II D2 protein (P48184; by sequence model)
- Zygnema circumcarinatum (Green alga): psbA, Photosystem II protein D1 (Q32RM3; by sequence model); psbD, Photosystem II D2 protein (Q32RM5; by sequence model)

Literature: PMID:19433803, PMID:21499260, PMID:20558739, PMID:12518057, PMID:25006873, PMID:19219048, PMID:23426624
